Pantoprazole
KEGG compound C11806

[Properties]
  Formula: C16H15F2N3O4S
  Exact mass: 383.0751
  Mol weight: 383.37

[Comment]
  Same as: D05353

[Cross-references]
  CAS: 102625-70-7
  PubChem: 13970
  ChEBI: 7915
  J-GLOBAL: J324.079G
